MNXR184397: reaction in the MetaNetX namespace

Reaction: paspaline (MNXM1100318) + 4 Reduced flavin (MNXM728242) + 4 O2 (MNXM735438) = beta-10-hydroxy-12-demethyl-11,12-dehydropaspaline (MNXM1100323) + formate (MNXM39) + 4 Flavin (MNXM729101) + 5 H2O (WATER)
Not balanced or not checked.
Compounds:
- paspaline (MNXM1100318; chebi:181371), C28H39NO2, charge 0, SMILES CC(C)(O)[C@@H]1CC[C@]2(C)[C@H](CC[C@@]3(C)[C@H]2CC[C@H]2CC4=C(NC5=C4C=CC=C5)[C@@]23C)O1
- Reduced flavin (MNXM728242; seedM:cpd21035), C12H11N4O2*, charge 0, SMILES [*]N1C2=CC(C)=C(C)C=C2NC2C(=O)NC(=O)N=C21
- O2 (MNXM735438; chebi:15379), O2, charge 0, SMILES O=O
- beta-10-hydroxy-12-demethyl-11,12-dehydropaspaline (MNXM1100323; chebi:181929), C27H35NO3, charge 0, SMILES CC(C)(O)[C@H]1O[C@H]2CC[C@@]3(C)[C@@H](CC[C@H]4CC5=C(NC6=C5C=CC=C6)[C@@]43C)C2=C[C@H]1O
- formate (MNXM39; chebi:15740), CHO2, charge -1, SMILES [H]C(=O)[O-]
- Flavin (MNXM729101; seedM:cpd11630), C12H9N4O2*, charge 0, SMILES [*]N1C2=CC(C)=C(C)C=C2N=C2C(=O)NC(=O)N=C21
- H2O (WATER; mnx:WATER), H2O, charge 0, SMILES [H]O[H]

The same reaction in each source database:
- ModelSEED rxn42065: 4 O2 + 4 Reduced flavin + Paspaline = 5 H2O + Formate + 5 H+ + 4 Flavin + beta-PC-M6
